Mapping of hits in the MAPK signaling pathway
Kinome-Wide RNA Interference Screening Identifies Mitogen-Activated Protein Kinases and Phosphatidylinositol Metabolism as Key Factors for Rabies Virus Infection. Benoit Besson, et al. mSphere. 2019 May-Jun;4(3):e00047-19. PMC6531879, FIG 4

Mapping of hits in the MAPK signaling pathway. Hits that affected RABV at 18 h (yellow) or 36 h (red) or both (orange) are indicated (see link on KEGG database). Displayed proteins correspond to identified genes as follows: NIK = MAP3K14, MEK1 = MAP2K1, RSK2 = RPS6KA2, PTP = PTPN7/9, MKP = DUSP5/7/9, MLK3 = MAP3K11, MKK7 = MAP2K7, PP2CA = PPM1A, and MSK1/2 = RPS6KA5. Hits were retrospectively marked as validated (*) or OTE (#). (Reprinted from KEGG Pathway Maps with permission of the publisher.)

Candidate Homo sapiens genes, from OCR of the figure and alias matching: DAO, NGF, BDNF, EGF, EGFR, GRB2, RAF1, SRF, MOS, FLNA, JUN, TRAF2, FAS, DAXX, MAX, CD14, TAB2, TRAF6, ECSIT, NLK
